RUNX1: innate immunity interactions
Curated in InnateDB. Organism: Homo sapiens.

- CBFB interacts with RUNX1 (physical association). anti tag coimmunoprecipitation, PMID 17431401; affinity chromatography technology, PMID 11742995; affinity chromatography technology, PMID 20195544; affinity chromatography technology, PMID 14729951; affinity chromatography technology, PMID 15331439; affinity chromatography technology, PMID 22498736; anti tag coimmunoprecipitation, epithelial cell, cervical cancer cell line, PMID 24522927
- CCL3 interacts with RUNX1 (physical association). electrophoretic mobility supershift assay, T cell, T-lymphocyte cell line, PMID 12771199; chromatin immunoprecipitation assays, T cell, T-lymphocyte cell line, PMID 12771199
- Complex of 3 interactors (physical association). anti bait coimmunoprecipitation, T cell, T-lymphocyte cell line, PMID 20506188
- Complex of 3 interactors (physical association). chromatin immunoprecipitation assay, mononuclear cell, peripheral blood, PMID 18945643
- Complex of 3 interactors (physical association). coimmunoprecipitation, epithelial cell, colorectal cancer cell line, PMID 23148227
- Complex of 4 interactors (physical association). anti bait coimmunoprecipitation, T cell, T-lymphocyte cell line, PMID 20506188
- GATA3 interacts with RUNX1 (physical association; RUNX1 dna). chromatin immunoprecipitation assay, T-helper 1 cell, peripheral blood, PMID 23232398
- RUNX1 interacts with BAX (physical association; BAX dna). chromatin immunoprecipitation assay, epithelial cell, colorectal cancer cell line, PMID 23148227
- RUNX1 interacts with CD69 (physical association; CD69 dna). chromatin immunoprecipitation assay, T cell, T-lymphocyte cell line, PMID 25801305
- RUNX1 interacts with CDKN1A (physical association). chromatin immunoprecipitation assay, T cell, T-lymphocyte cell line, PMID 20506188; chromatin immunoprecipitation assay, epithelial cell, colorectal cancer cell line, PMID 23148227
- RUNX1 interacts with CDKN1A (physical association; CDKN1A dna). chromatin immunoprecipitation assay, T cell, T-lymphocyte cell line, PMID 20506188; chromatin immunoprecipitation assay, epithelial cell, colorectal cancer cell line, PMID 23148227
- RUNX1 interacts with CSF1R (physical association; CSF1R dna). chromatin immunoprecipitation assay, T cell, T-lymphocyte cell line, PMID 20506188
- RUNX1 interacts with CSF2 (physical association; CSF2 dna). chromatin immunoprecipitation assay, T cell, T-lymphocyte cell line, PMID 20506188
- RUNX1 interacts with EP300 (physical association). chromatin immunoprecipitation assays, T cell, T-lymphocyte cell line, PMID 15286281
- RUNX1 interacts with IL2 (physical association; IL2 dna). chromatin immunoprecipitation assay, T cell, T-lymphocyte cell line, PMID 22253733
- RUNX1 interacts with IL3 (physical association; IL3 dna). unspecified method, PMID 9036972; chromatin immunoprecipitation assay, T cell, T-lymphocyte cell line, PMID 20506188
- RUNX1 interacts with Ifng (physical association; Ifng dna). chromatin immunoprecipitation assays, T-helper 1 cell, PMID 17195845
- RUNX1 interacts with Il4 (physical association; Il4 dna). chromatin immunoprecipitation assays, T-helper 1 cell, PMID 17195845
- RUNX1 interacts with LGALS3 (transcriptional regulation). chromatin immunoprecipitation assay, pituitary gland tumor cell line, PMID 19020999
- RUNX1 interacts with MPO (physical association; MPO dna). chromatin immunoprecipitation assay, T cell, T-lymphocyte cell line, PMID 20506188
- RUNX1 interacts with TNFSF10 (physical association; RUNX1 dna, TNFSF10 dna). unspecified method, monocyte, histiocytic lymphoma cell, PMID 23492767
- TBX21 interacts with RUNX1 (physical association; RUNX1 dna). chromatin immunoprecipitation assay, T-helper 1 cell, peripheral blood, PMID 23232398